Coenzyme A biosynthesis in Chelativorans sp. (strain BNC1)

Class: Cofactor biosynthesis

Sub-pathway: CoA from (R)-pantothenate
Step 1 of 5: Pantothenate kinase, gene coaA (Meso_3499), UniProt Q11CK5, EC 2.7.1.33
  (R)-pantothenate + ATP = (R)-4'-phosphopantothenate + ADP + H(+) [RHEA:16373]
  Location: Cytoplasm
  Evidence for the pathway: by sequence model
Step 4 of 5: Phosphopantetheine adenylyltransferase, gene coaD (Meso_1402), UniProt Q11IH7, EC 2.7.7.3
  (R)-4'-phosphopantetheine + ATP + H(+) = 3'-dephospho-CoA + diphosphate [RHEA:19801]
  Cofactors: Mg(2+)
  Location: Cytoplasm
  Function: Reversibly transfers an adenylyl group from ATP to 4'-phosphopantetheine, yielding dephospho-CoA (dPCoA) and pyrophosphate.
  Evidence for the pathway: by sequence model
